Transcription factor: KLF12 (KLF transcription factor 12)
Species: Homo sapiens
Database: TRRUST v2
Content: regulatory links found by sentence-based text mining and checked by hand

Repressed targets (2):
- TFAP2A (transcription factor AP-2 alpha): PMID 10704285, 11373277
- PRL (prolactin): PMID 23458459
